A biosynthetic gene cluster
Organism: Xanthomonas cannabis pv. cannabis (NCBI taxon 1885894)
Biosynthetic class: NRPS, Type I; PKS, Trans-AT type I
Locus: BK010647.1
Annotation: completeness complete, quality questionable.

Genes, in cluster order
sxcA (DAD54482.1; 57 aa, - strand): transposase. predicted role: other
sxcB (DAD54483.1; 227 aa, - strand): GCN5-related N-acetyltransferase. predicted role: biosynthetic; domains Autoind_synth
sxcC (DAD54484.1; 88 aa, + strand): transposase. predicted role: other
sxcD (DAD54485.1; 5008 aa, + strand): trans-acyltransferase polyketide synthase. predicted role: biosynthetic; domain order FkbH - PP-binding - PKS_KS(Trans-AT-KS) - Trans-AT_docking - PKS_KR - PKS_PP - PKS_KS(Trans-AT-KS) - PKS_DHt - ACP - PKS_PP - Thioesterase - PKS_KS(Trans-AT-KS) - PP-binding - Condensation_LCL
sxcE (DAD54486.1; 8224 aa, + strand): trans-acyltransferase polyketide synthase. predicted role: biosynthetic; domain order Condensation_LCL - AMP-binding - PP-binding - PKS_KS(Trans-AT-KS) - Trans-AT_docking - PKS_DH2 - PKS_KR - cMT - PKS_PP - PKS_PP - ACP - PKS_ER - PKS_KS(Trans-AT-KS) - PKS_DH2 - PS - PKS_KR - PKS_PP - PP-binding - PKS_KS(Trans-AT-KS) - Trans-AT_docking - PKS_DH2 - PKS_KR - cMT - PP-binding - PKS_KS(Trans-AT-KS) - Trans-AT_docking
sxcF (DAD54487.1; 4844 aa, + strand): trans-acyltransferase polyketide synthase. predicted role: biosynthetic; domain order PKS_DH2 - PKS_KR - PKS_PP - PKS_KS(Trans-AT-KS) - Trans-AT_docking - PKS_KR - PP-binding - PKS_KS(Trans-AT-KS) - Trans-AT_docking - ECH - ACP_beta - ACP_beta - PKS_KS(Trans-AT-KS) - Trans-AT_docking
sxcG (DAD54488.1; 1964 aa, + strand): trans-acyltransferase polyketide synthase. predicted role: biosynthetic; domain order PP-binding - PP-binding - PKS_KS(Trans-AT-KS) - Trans-AT_docking - PKS_DH2 - PS - PKS_PP
sxcH (DAD54489.1; 305 aa, + strand): acyltransferase. predicted role: biosynthetic; domain order PKS_AT
sxcI (DAD54490.1; 154 aa, + strand): hypothetical protein
sxcJ (DAD54491.1; 419 aa, + strand): hydroxymethylglutaryl-coenzyme A synthase. predicted role: biosynthetic, additional
sxcK (DAD54492.1; 261 aa, + strand): enyl-CoA hydratase. predicted role: biosynthetic, additional; domain order ECH
sxcL (DAD54493.1; 79 aa, + strand): acyl carrier protein. predicted role: biosynthetic, additional; domain order PP-binding
sxcM (DAD54494.1; 426 aa, + strand): polyketide beta-ketoacyl:ACP synthase. predicted role: biosynthetic; domain order PKS_KS(Enediyne-KS)
sxcN (DAD54495.1; 377 aa, + strand): [acyl-carrier-protein] S-malonyltransferase. predicted role: biosynthetic; domain order PKS_AT
sxcO (DAD54496.1; 304 aa, + strand): [acyl-carrier-protein] S-malonyltransferase. predicted role: biosynthetic; domain order PKS_AT
sxcP (DAD54497.1; 266 aa, + strand): hypothetical protein. predicted role: biosynthetic, additional; domain order ACPS

Assembly line
Module 0 on sxcD (PKS trans at starter): dehydratase - ketoreductase - FkbH - ACP
Module 1 on sxcD (PKS trans at): ketosynthase - ketoreductase - ACP
Module 2 on sxcD (PKS trans at): ketosynthase - thioesterase - ACP - ACP
Module 3 on sxcD (PKS trans at): ketosynthase - ACP
Module 4 on sxcE (NRPS type1): adenylation selecting threonine [Structure-based inference; Homology]
Module 5 on sxcE (PKS trans at): ketosynthase - dehydratase - ketoreductase - enoylreductase - methyltransferase - ACP - ACP - ACP
Module 6 on sxcE (PKS trans at): ketosynthase - dehydratase - ketoreductase - Pyran synthase - ACP - ACP
Module 7 on sxcE (PKS trans at): ketosynthase - dehydratase - ketoreductase - methyltransferase - ACP
Module 8 on sxcE, sxcF (PKS trans at): ketosynthase - dehydratase - ketoreductase - ACP
Module 9 on sxcF (PKS trans at): ketosynthase - ketoreductase - ACP
Module 10 on sxcF (PKS trans at): ketosynthase - Enoyl-CoA dehydratase - ACP - ACP
Module 11 on sxcF, sxcG (PKS trans at): ketosynthase - oxidase - ACP - ACP
Module 12 on sxcG (PKS trans at): ketosynthase - dehydratase - ACP
Module 13 on sxcG (PKS trans at starter): thioesterase

References: PMID 33658492

This cluster makes spliceostatin L, spliceostatin M (MIBiG BGC0002059).

Compounds
spliceostatin L: C29H45NO8, 535.3145 Da; SMILES CCC(=O)OC(C)/C=C\C(=O)NC1CC(C)C(C(O)/C=C(C)/C=C/C2CC3(CO3)CC(C)(O)O2)OC1C; bioactivity: cytotoxic; structure evidence: NMR; Mass spectrometry; database ids npatlas:NPA033157
spliceostatin M: C28H43NO8, 521.2989 Da; SMILES CC(/C=C/C1CC2(CO2)CC(C)(O)O1)=C\C(O)C1OC(C)C(NC(=O)/C=C\C(C)OC(=O)C(C)C)CC1C; bioactivity: cytotoxic; structure evidence: NMR; Mass spectrometry; database ids npatlas:NPA033158